# tir domain
Organism: Homo sapiens
Source: HGNC, functional category of intercellular communication
Parent category: receptor

Members (11):
- IL17RD, IL18R1, IL18RAP, IL1R1, IL1RAP, IL1RAPL1, IL1RAPL2, IL1RL1, IL1RL2, SIGIRR, TIRAP